Organism: Homo sapiens

Components:
1. OBSL1 (Obscurin-like protein 1, UniProt O75147)
2. CUL7 (Cullin-7, UniProt Q14999)
3. CCDC8 (Coiled-coil domain-containing protein 8, UniProt Q9H0W5)

Disease: 3M syndrome is a primordial growth disorder characterized by low birth weight, reduced birth length, severe postnatal growth restriction, a spectrum of minor anomalies (including facial dysmorphism) and normal intelligence. [ Orphanet:2616 ]
Reactome: R-HSA-8955945
Evidence: biological system reconstruction evidence based on inference from background scientific knowledge used in manual assertion (ECO:0005547)
References: PMID 24793695, PMID 31343991

Complex: 3M complex
Complex Portal accession: CPX-2838

Core component of one of more ubiquitin ligases which play a role in maintaining microtubule and genome integrity. Known substrates include PHLDB2 (Q86SQ0) which is involved in the regulation of focal adhesion. The core complex binds additional proteins, including RBX1 (P62877) which confers E3 ubiquitin ligase activity, and also FBXW8 (Q8N3Y1) and ANKRA2 (Q9H9E1) which may give substrate specificity or themselves be substrates.

Properties: CCDC8 localizes predominantly on the plasma membrane and anchors the membrane assembly of the 3M complex. Assembly is triggered by the CK2 (CPX-914/CPX-2428/CPX-2437)-primed, GSK3 (P49840/P49841)-mediated Ser-142 and Ser-146 phosphorylation in CCDC8. Phosphorylated CCDC8 binds to OBSL1 which then recruits CUL7 to the plasma membrane

Gene Ontology: ubiquitin protein ligase binding (GO:0031625); microtubule cytoskeleton organization (GO:0000226); plasma membrane (GO:0005886); 3M complex (GO:1990393)